Proposed schematic flow of OA's role in attenuating hepatic IR injury
Protective Effects of Pretreatment with Oleanolic Acid in Rats in the Acute Phase of Hepatic Ischemia-Reperfusion Injury: Role of the PI3K/Akt Pathway. Bo Gui, et al. Mediators Inflamm. 2014;2014:451826. PMC4009183, F7

Proposed schematic flow of OA's role in attenuating hepatic IR injury. IR procedure induces activation of PI3K cascades and then results in increases in IL-1β and ALT in the serum. OA can further activate these molecular changes at the PI3K/Akt signaling pathway and results in the decreased serum ALT activity and IL-1β concentration.

Candidate Homo sapiens genes, from OCR of the figure and alias matching: PIK3R1, PIK3CA, PIK3CB, PIK3CD, PIK3CG, PIK3R3, PIK3R4, PIK3R5, PIK3R6, PIK3R2, AKT1, AKT2, AKT3, GSK3A, GSK3B, IL1B, GPT
